inosine-5'-phosphate biosynthesis II (MetaCyc pathway; reactions matched in BKMS-react)

- phosphoribosylaminoimidazolesuccinocarboxamide synthase (EC 6.3.2.6) [Homo sapiens PAICS; Mus musculus Paics; Saccharomyces cerevisiae S288C ADE1; Escherichia coli K-12 purC; Arabidopsis thaliana PUR7; Bacillus subtilis subsp. subtilis str. 168 purC]: ATP + 5-amino-1-(5-phospho-D-ribosyl)imidazole-4-carboxylate + L-aspartate = ADP + phosphate + (S)-2-[5-amino-1-(5-phospho-D-ribosyl)imidazole-4-carboxamido]succinate
   note: natural substrates
   ids: KEGG R04591; MetaCyc SAICARSYN-RXN; BRENDA BR122
- phosphoribosylaminoimidazole carboxylase (EC 4.1.1.21) [Homo sapiens PAICS; Mus musculus Paics; Saccharomyces cerevisiae S288C ADE2]; 5-(carboxyamino)imidazole ribonucleotide mutase (EC 5.4.99.18) [Escherichia coli K-12 purE; Bacillus subtilis subsp. subtilis str. 168 purE]: 5-amino-1-(5-phospho-D-ribosyl)imidazole-4-carboxylate = 5-amino-1-(5-phospho-D-ribosyl)imidazole + CO2
   note: natural substrates
   ids: KEGG R04209; MetaCyc AIRCARBOXY-RXN; SABIO-RK 119; BRENDA BR282
- IMP cyclohydrolase (EC 3.5.4.10) [Homo sapiens ATIC; Mus musculus Atic; Saccharomyces cerevisiae S288C ADE16, ADE17; Escherichia coli K-12 purH; Bacillus subtilis subsp. subtilis str. 168 purH]: IMP + H2O = 5-formamido-1-(5-phospho-D-ribosyl)imidazole-4-carboxamide
   note: natural substrates
   ids: KEGG R01127; MetaCyc IMPCYCLOHYDROLASE-RXN; SABIO-RK 123; BRENDA BR19263
- phosphoribosylaminoimidazolecarboxamide formyltransferase (EC 2.1.2.3) [Homo sapiens ATIC; Mus musculus Atic; Saccharomyces cerevisiae S288C ADE16, ADE17; Escherichia coli K-12 purH; Bacillus subtilis subsp. subtilis str. 168 purH]: 10-formyltetrahydrofolate + 5-amino-1-(5-phospho-D-ribosyl)imidazole-4-carboxamide = tetrahydrofolate + 5-formamido-1-(5-phospho-D-ribosyl)imidazole-4-carboxamide
   note: natural substrates
   ids: KEGG R04560; MetaCyc AICARTRANSFORM-RXN; SABIO-RK 122; BRENDA BR43942
- adenylosuccinate lyase (EC 4.3.2.2) [Homo sapiens ADSL; Mus musculus Adsl; Saccharomyces cerevisiae S288C ADE13; Escherichia coli K-12 purB; Bacillus subtilis subsp. subtilis str. 168 purB]: (S)-2-[5-amino-1-(5-phospho-D-ribosyl)imidazole-4-carboxamido]succinate = fumarate + 5-amino-1-(5-phospho-D-ribosyl)imidazole-4-carboxamide
   note: natural substrates
   ids: KEGG R04559; MetaCyc AICARSYN-RXN; SABIO-RK 121; BRENDA BR12741
Gene names in square brackets are Swiss-Prot proteins with that EC number.